Relations of Homo sapiens ENPP7 in Comparative Toxicogenomics Database, through Pathway Commons
Gene-to-gene relations here were derived automatically, often by joining two papers through a shared chemical. They need not mean that one gene acts on the other.

ENPP7 controls consumption of Sphingomyelin [PMID 12885774]; lysophosphatidylcholine [PMID 12885774]; phosphatidylcholine(1+) [PMID 12885774].
ENPP7 has its state changed by SLC10A1 [PMID 27129696, 32209977].
ENPP7 is affected by 1H-imidazole [PMID 12885774]; ATP [PMID 12885774]; Zinc deficiency [PMID 12885774]; aflatoxin B1 [PMID 27153756]; amiodarone [PMID 19774075]; benzo[a]pyrene [PMID 27901495, 32234424]; benzo[e]pyrene [PMID 30157460]; birabresib [PMID 35486664]; cyclosporin A [PMID 27989131]; dicrotophos [PMID 28302478]; ethylenediaminetetraacetic acid [PMID 12885774]; fluorescein 5-isothiocyanate; methapyrilene [PMID 30157460]; paracetamol [PMID 26690555]; sodium arsenite [PMID 29301061]; tris(2-butoxyethyl) phosphate [PMID 29024780]; valproic acid [PMID 29154799].